Compound: L-Ascorbic acid-2-glucoside
KEGG compound C18339
Also called: AA-2G

## Properties
- Formula: C12H18O11
- Exact mass: 338.0849
- Mol weight: 338.26

## Cross-references
- CAS: 129499-78-1
- PubChem: 124489013
- ChEBI: 81685
